Candidate Homo sapiens genes, from OCR of the figure and alias matching: SFN, REXO2, GABPA, NFE2L2, KEAP1, MAPK1, MAPK3, MAPK11, MAPK12, MAPK13, MAPK14, MAPK8, MAPK9, MAPK10, NFKB1, IKBKB, HMOX1, NOS2, ISYNA1

Caption: Schematic presentation of the effects of TCE on Nrf2/MAPKs signaling pathway. TCE exposure modulated MAPKs and its downstream targets Nrf2, NF-kB and pro-inflammatory cytokines (eg. TNFα, IL-12) and resulted in a pro-inflammatory response. Antioxidant SFN supplementation and p38 MAPK inhibitor provided protection against TCE-mediated inflammation and autoimmunity by modulating Nrf2/MAPK pathways.
Paper: Redox-sensitive Nrf2 and MAPK signaling pathways contribute to trichloroethene-mediated autoimmune disease progression. Nivedita Banerjee, et al. Toxicology. ;457:152804-152804. PMC8230612, F10
Pathway figure: Redox-sensitive Nrf2 and MAPK signaling pathways contribute to trichloroethene-mediated autoimmune disease progression
